The NO synthase pathway activation leads to increased，Vascular endothelial dysfunction
Key event relationship 3295, AOP-Wiki
Upstream event: The NO synthase pathway activation
Downstream event: increased，Vascular endothelial dysfunction

Part of:
- Adverse outcome pathway of PFAS-induced vascular disrupting effects  via activating oxidative stress related pathways (AOP 538)